MNXR113359: geranyl-diphosphate diphosphate-lyase [cyclizing, (-)-sabinene-forming]

Reaction: (2E)-geranyl diphosphate = diphosphate + (1S,5S)-sabinene
Mass and charge balanced.
Compounds:
- (2E)-geranyl diphosphate (MNXM100; chebi:58057), C10H17O7P2, charge -3, SMILES CC(C)=CCC/C(C)=C/COP(=O)([O-])OP(=O)([O-])[O-]
- diphosphate (MNXM11; chebi:33019), HO7P2, charge -3, SMILES [H]OP(=O)([O-])OP(=O)([O-])[O-]
- (1S,5S)-sabinene (MNXM1370181; chebi:50028), C10H16, charge 0, SMILES C=C1CC[C@@]2(C(C)C)C[C@@H]12
EC numbers: 4.2.3.109 ((-)-sabinene synthase)

The same reaction in each source database:
- KEGG R09965 (geranyl-diphosphate diphosphate-lyase [cyclizing, (-)-sabinene-forming]): Geranyl diphosphate <=> (-)-Sabinene + Diphosphate
- MetaCyc RXN-12981: geranyl diphosphate => (-)-sabinene + diphosphate
- Rhea 25508: (2E)-geranyl diphosphate = (1S,5S)-sabinene + diphosphate
- ModelSEED rxn16812 (geranyl-diphosphate diphosphate-lyase [cyclizing, (-)-sabinene-forming]; (-)-sabinene synthase; R09965): Geranyldiphosphate = PPi + H+ + (-)-Sabinene
